Automatic matches of the figure's words to Homo sapiens gene names (unchecked): NOTUM, APC, CTNNB1
Automatic matches of the figure's words to Mus musculus gene names (unchecked): Notum, Apc, Ctnnb1

Caption: Key components of the canonical WNT signaling pathway. a Posttranslational modification and secretion of WNT ligands. Porcupine conjugates palmitoleate residues to WNTs, whereas NOTUM removes them. b ON-and OFF-state of canonical WNT signaling. In the absence of WNT ligands β-catenin is kept in the degradosome, while WNT activation provokes formation of a signalosome at the membrane, elevation of cytoplasmic β-catenin levels, its nuclear recruitment and formation of the β-catenin-dependent TCF/LEF enhanceosome. APC adenomatous polyposis coli, BCL-9 B-cell lymphoma 9, BRG1 Brahma-related gene-1, CBP CREB-binding protein, CK1 casein kinase 1, CtBP C-terminal-binding protein, DKK Dickkopf, DVL Dishevelled, HDAC histone deacetylase, GSK3 glycogen synthase kinase 3, LEF lymphoid enhancer-binding factor, LRP5/6 low density lipoprotein receptor-related protein 5/6, sFRP secreted Frizzled-related protein, Pygo Pygopus, TCF T-cell factor, TLE transducin-like Enhancer of split, WNT Wingless, WIF WNT inhibitory factor
Paper: WNT and NOTCH signaling in human trophoblast development and differentiation. Bianca Dietrich, et al. Cell Mol Life Sci. 2022;79(6):292. PMC9106601, F1
Pathway figure: WNT and NOTCH signaling in human trophoblast development and differentiation
